Organism: Lactobacillus johnsonii (strain CNCM I-12250 / La1 / NCC 533)

Member: Glucose-6-phosphate isomerase, gene pgi (LJ_0924), UniProt Q74K31, EC 5.3.1.9
  alpha-D-glucose 6-phosphate = beta-D-fructose 6-phosphate [RHEA:11816]
  Location: Cytoplasm
  Function: Catalyzes the reversible isomerization of glucose-6-phosphate to fructose-6-phosphate.
  Evidence for the pathway: by sequence model
Member: Triosephosphate isomerase, gene tpiA (LJ_0874), UniProt Q74K79, EC 5.3.1.1
  D-glyceraldehyde 3-phosphate = dihydroxyacetone phosphate [RHEA:18585]
  Location: Cytoplasm
  Function: Involved in the gluconeogenesis. Catalyzes stereospecifically the conversion of dihydroxyacetone phosphate (DHAP) to D-glyceraldehyde-3-phosphate (G3P).
  Evidence for the pathway: by sequence model

Pathway: gluconeogenesis (carbohydrate biosynthesis) in Lactobacillus johnsonii (strain CNCM I-12250 / La1 / NCC 533).
